Ivermectin
Rattus norvegicus, Comparative Toxicogenomics Database, MeSH D007559

Ivermectin results in increased expression of mRNA:
- Hspa1a, Igfbp3 (PMID 28880400)

Ivermectin results in decreased activity of protein:
- Cat (PMID 28880400)

Interactions in context:
- Ivermectin inhibits the reaction [TGFB1 protein results in increased expression of ACTA2 protein] (PMID 36555680)
- Thioctic Acid inhibits the reaction [Ivermectin results in decreased activity of CAT protein] (PMID 28880400)
- Thioctic Acid inhibits the reaction [Ivermectin results in increased expression of HSPA1A mRNA] (PMID 28880400)
- Thioctic Acid inhibits the reaction [Ivermectin results in increased expression of IGFBP3 mRNA] (PMID 28880400)
- Ivermectin inhibits the reaction [Potassium Chloride affects the localization of MYH4 protein] (PMID 29293066)

Effects on cell and tissue processes:
- Ivermectin results in increased cell death, in Epididymis, Spermatozoa (PMID 28880400)
- Thioctic Acid inhibits the reaction [Ivermectin results in increased cell death], in Epididymis, Spermatozoa (PMID 28880400)
- [Ivermectin results in increased chloride transmembrane transport] which results in decreased cellular response to electrical stimulus, in Hippocampus, Neurons, Cells, Cultured (PMID 12196558)
- [[Ivermectin results in increased chloride transmembrane transport] which results in decreased cellular response to electrical stimulus] which results in increased negative regulation of neuronal action potential, in Hippocampus, Neurons, Cells, Cultured (PMID 12196558)
- [Ivermectin results in increased chloride transmembrane transport] which results in decreased cellular response to L-glutamate, in Hippocampus, Neurons, Cells, Cultured (PMID 12196558)
- [[Ivermectin results in increased chloride transmembrane transport] which results in decreased cellular response to L-glutamate] which results in increased negative regulation of neuronal action potential, in Hippocampus, Neurons, Cells, Cultured (PMID 12196558)
- Ivermectin results in increased chloride transmembrane transport, in Hippocampus, Neurons, Cells, Cultured (PMID 12196558)
- [Ivermectin results in increased chloride transmembrane transport] which results in increased negative regulation of neuronal action potential, in Hippocampus, Neurons, Cells, Cultured (PMID 12196558)
- Ivermectin results in decreased glutathione biosynthetic process, in Testis (PMID 28880400)
- Thioctic Acid inhibits the reaction [Ivermectin results in decreased glutathione biosynthetic process], in Testis (PMID 28880400)
- Ivermectin results in increased lipid catabolic process, in Testis (PMID 28880400)
- Thioctic Acid inhibits the reaction [Ivermectin results in increased lipid catabolic process], in Testis (PMID 28880400)
- Ivermectin results in decreased sperm motility, in Epididymis (PMID 28880400)
- Thioctic Acid inhibits the reaction [Ivermectin results in decreased sperm motility], in Epididymis (PMID 28880400)
- Ivermectin results in decreased testosterone biosynthetic process, in Serum (PMID 28880400)
- Thioctic Acid inhibits the reaction [Ivermectin results in decreased testosterone biosynthetic process], in Serum (PMID 28880400)
